PTGS2: innate immunity interactions
Curated in InnateDB. Organism: Homo sapiens.

BAG1 and NFKB1 physically associate at the PTGS2 promoter (physical association; NFKB1 DNA). chromatin immunoprecipitation assay, epithelial cell, colorectal cancer cell line, PMID 21963853
BAG1 physically associates with PTGS2 promoter (physical association). chromatin immunoprecipitation assay, epithelial cell, colorectal cancer cell line, PMID 21963853
NFKB1 physically associates with PTGS2 promoter (physical association; NFKB1 DNA). chromatin immunoprecipitation assay, epithelial cell, colorectal cancer cell line, PMID 21963853
PLA2G4A physically associates with PTGS2 (physical association). anti bait coimmunoprecipitation, epithelial cell, embryonic kidney cell line, PMID 18029351
PTGS2 physically associates with BAX promoter (physical association; BAX DNA). chromatin immunoprecipitation assay, epithelial cell, ovary adenocarcinoma cell line, PMID 21187340
PTGS2 physically associates with CAV1 (physical association). coimmunoprecipitation, fibroblast, foreskin fibroblast cell line, PMID 11432874
PTGS2 physically associates with COPS3 (physical association). coimmunoprecipitation, epithelial cell, cervical cancer cell line, PMID 17429597
PTGS2 physically associates with COPS5 (physical association). coimmunoprecipitation, epithelial cell, cervical cancer cell line, PMID 17429597
PTGS2 physically associates with COPS5 (physical association). coimmunoprecipitation, epithelial cell, colorectal adenocarcinoma cell line, PMID 17429597
PTGS2 physically associates with COPS7A (physical association). coimmunoprecipitation, epithelial cell, colorectal adenocarcinoma cell line, PMID 17429597
PTGS2 physically associates with CUL1 (physical association). coimmunoprecipitation, epithelial cell, cervical cancer cell line, PMID 17429597
PTGS2 physically associates with CUL4A (physical association). coimmunoprecipitation, epithelial cell, cervical cancer cell line, PMID 17429597
PTGS2 physically associates with EP300 (physical association). anti bait coimmunoprecipitation, epithelial cell, ovary adenocarcinoma cell line, PMID 21187340
PTGS2 physically associates with Nos2 (physical association; Nos2 DNA). anti tag coimmunoprecipitation, epithelial cell, embryonic kidney cell line, PMID 16373578
PTGS2 physically associates with PSMC5 (physical association). coimmunoprecipitation, epithelial cell, cervical cancer cell line, PMID 17429597
PTGS2 physically associates with PSMD1 (physical association). coimmunoprecipitation, epithelial cell, cervical cancer cell line, PMID 17429597
PTGS2 physically associates with PTGIS (physical association). fluorescent resonance energy transfer, fibroblast, kidney, PMID 21035466
PTGS2 physically associates with RBX1 (physical association). coimmunoprecipitation, epithelial cell, cervical cancer cell line, PMID 17429597
PTGS2 physically associates with TP53 (physical association). anti bait coimmunoprecipitation, epithelial cell, ovary adenocarcinoma cell line, PMID 21187340
PTGS2 physically associates with TP53 (physical association). coimmunoprecipitation, epithelial cell, lung adenocarcinoma cell line, PMID 15608668
PTGS2 physically associates with TP53 (physical association). coimmunoprecipitation, medulloblastoma cell line, PMID 11687965
PTGS2 physically associates with TP53I3 promoter (physical association; TP53I3 DNA). chromatin immunoprecipitation assay, epithelial cell, ovary adenocarcinoma cell line, PMID 21187340
SUMO1 physically associates with PTGS2 (physical association). anti bait coimmunoprecipitation, epithelial cell, ovary adenocarcinoma cell line, PMID 21187340
ZFP36 physically associates with PTGS2 mRNA (physical association). cross-linking study, PMID 15766526